Pathway figure: WNTs signaling pathway regulated autophagy and EMT
Paper: Crosstalk between autophagy and epithelial-mesenchymal transition and its application in cancer therapy. Hong-Tao Chen, et al. Mol Cancer. 2019;18:101. PMC6533683, F6
Candidate Homo sapiens genes, from OCR of the figure and alias matching: CTNNB1, WNT11, WNT5A, TWIST1

Caption: WNTs signaling pathway regulated autophagy and EMT. The WNTs pathway consists of the classical pathway and nonclassical WNT pathway. The classical pathway (WNT/β-catenin signaling pathway) directly leads to HIF-1α activation, which in turn results in overexpression of SLUG, SNAIL, and TWIST and induction of EMT. The nonclassical WNT pathway mainly contains two WNT proteins, WNT5A and WNT11, which facilitate EMT by inducing p38 (Mapk14) phosphorylation. Dishevelled (Dvl) is a basic and central component of WNT signaling, and it plays an important role in both β-catenin–mediated canonical and β-catenin–independent noncanonical WNT signaling. Dvl expression and stability are negatively controlled by autophagy in the late stages of cancer development, which in turn inhibits the WNT process. On the other hand, autophagy can decrease the stability of TWIST1 protein and hinder EMT
